Confluence of tRNA isodecoder expansion and oxidative stress necessitates the recruitment of ATD in kingdom Animalia
Genomic innovation of ATD alleviates mistranslation associated with multicellularity in Animalia. Santosh Kumar Kuncha, et al. eLife. 2020;9:e58118. PMC7302879, F7

(1) Genome expansion leads to the appearance of (2,3) tRNA isodecoders which are used in different canonical and non-canonical functions, of which tRNAThr(G4•U69) is (4) mischarged by AlaRS, to give the tRNA misselection product L-Ala-tRNAThr(G4•U69). (5) in vitro these misselection products are cleared by ThrRS and ATD. 6) In multicellular animals, ROS acts as an important cellular metabolite performing various physiological functions by triggering the appropriate signaling pathway. 7) ROS generated internally in cells oxidizes the active site cysteine of ThrRS editing domain thereby affecting its proofreading activity on L-Ala-tRNAThr. 8) To avoid mistranslation ATD is recruited in Animals and Choanoflagellates as it is inert towards ROS and robustly proofreads L-Ala-tRNAThr to avoid (9) Thr-to-Ala mistranslation at the proteome level followed by cell death. 10) The tRNA isodecoders that are deacylated by ATD can either go for fresh aminoacylation or can be rerouted for other non-canonical functions.
